Regulon: IscR regulon
Species: Burkholderia sp. 383
Database: RegPrecise 3
Biological process: Iron-sulfur cluster biogenesis
Effector: Iron-sulfur cluster redox state
Regulator family: Rrf2
Regulator locus tag: Bcep18194_A5433
Regulog: IscR - Burkholderia
Regulator type: Transcription factor
Regulation mode: activator (repressor)
Size: 8 genes in 1 operons
Method: comparative genomics reconstruction; positions are relative to the first gene's start codon

Regulated operons:
- iscR-iscS-iscU-iscA-hscB-hscA-fdx-yfhJ. Sites: ATACTTGACTAAAATCGTCAAATAT at -69 (score 7.8); ATACTTGACCAAAATCGTCAAGATT at -42 (score 7.8). Genes: iscR (Bcep18194_A5433): Iron-sulfur cluster regulator IscR; iscS (Bcep18194_A5432): Cysteine desulfurase (EC 2.8.1.7), IscS subfamily; iscU (Bcep18194_A5431): Iron-sulfur cluster assembly scaffold protein IscU; iscA (Bcep18194_A5430): Iron binding protein IscA for iron-sulfur cluster assembly; hscB (Bcep18194_A5429): Chaperone protein HscB; hscA (Bcep18194_A5428): Chaperone protein HscA; fdx (Bcep18194_A5427): Ferredoxin, 2Fe-2S type, ISC system; yfhJ (Bcep18194_A5426): putative Fe-S cluster assembly protein.
